Mup20 (MGI:MGI:3651981)
GO-CAM causal activity model. Organism: Mus musculus.

Annotated activities:
- Mup20 has mating pheromone activity [PMID 20525243]
- Mup20 acts causally upstream of or within olfactory learning [PMID 20525243]
- Mup20 has pheromone binding; occurs in urine [PMID 15934926]
Other statements:
- Mup20 (located in extracellular region (part of urine)) [PMID 20525243]